Organism: Caenorhabditis elegans

Sub-pathway: dTMP from thymine
Step 1 of 2: Uridine and thymidine phosphorylase, gene upp-1, UniProt Q23588, EC 2.4.2.2
  uridine + phosphate = alpha-D-ribose 1-phosphate + uracil [RHEA:24388] PMID:19645718
  thymidine + phosphate = 2-deoxy-alpha-D-ribose 1-phosphate + thymine [RHEA:16037] PMID:19645718
  2'-deoxyuridine + phosphate = 2-deoxy-alpha-D-ribose 1-phosphate + uracil [RHEA:22824] PMID:19645718
  Function: Catalyzes the reversible phosphorylytic cleavage of uridine and thymidine to uracil and ribose-phosphate or thymine and deoxyribose-1-phosphate (PubMed:19645718). The produced molecules are then utilized as carbon and energy sources or in the rescue of pyrimidine bases for nucleotide synthesis (Probable). Required for normal lifespan (PubMed:19645718).
  Evidence for the pathway: experimental (PMID:19645718)

Pathway: dTMP biosynthesis via salvage pathway (pyrimidine metabolism) in Caenorhabditis elegans.
